Relations of Homo sapiens SEC62 in Comparative Toxicogenomics Database, through Pathway Commons
This database curates links between chemicals and genes. Its gene-to-gene pairs are inferred by rule, often only because both genes are linked to the same chemical, so the cited papers may not show a direct effect.

SEC62 has its expression controlled by NOG [PMID 27188386].
SEC62 has its state changed by AQP7 [PMID 11972053, 32406909]; AQP9 [PMID 11972053, 19341753, 32406909]; AS3MT [PMID 28537708, 32406909]; CTSL [PMID 23968587, 32406909]; GSTO1 [PMID 16930657, 32406909]; PNP [PMID 12928150, 19248796, 32406909]; SLCO1B1 [PMID 16479312, 32406909].
SEC62 is affected by (-)-demecolcine [PMID 23649840]; 17beta-estradiol [PMID 22574217]; 4,4'-sulfonyldiphenol [PMID 34186270]; Arsenic [PMID 35994080]; Copper [PMID 20971185]; FR900359 [PMID 37730182]; Lactic Acid [PMID 30851411]; Resveratrol [PMID 23557933]; Selenium [PMID 19244175]; Vincristine [PMID 23649840]; Vitamin E [PMID 19244175]; aflatoxin B1 [PMID 21641981, 27153756]; all-trans-retinoic acid [PMID 33167477]; aristolochic acid A [PMID 33212167]; arsenite(3-) [PMID 32406909]; atrazine [PMID 22378314]; bisphenol A [PMID 34186270]; bisphenol F [PMID 34186270]; butanal [PMID 26079696]; cisplatin [PMID 19561079]; copper(II) sulfate [PMID 19549813]; cyclosporin A [PMID 19770486, 25562108]; dicrotophos [PMID 28302478]; dorsomorphin [PMID 27188386]; doxorubicin [PMID 29803840].
SEC62 is affected by ethyl methanesulfonate [PMID 23649840]; formaldehyde [PMID 23649840]; kojic acid [PMID 16595896]; methyl methanesulfonate [PMID 23649840]; mifepristone [PMID 17584828]; paracetamol [PMID 21420995]; pentanal [PMID 26079696]; perfluorooctane-1-sulfonic acid [PMID 27153767]; picoxystrobin [PMID 33512557]; potassium dichromate [PMID 23718831]; silicon dioxide [PMID 25895662]; sodium arsenite [PMID 29319823]; trichostatin A [PMID 26272509, 27188386]; uranium atom [PMID 15672453]; valproic acid [PMID 23179753, 24383497].
SEC62 is in a complex with G3BP1.